MNXR117120: dehydroprephenate dehydratase (decarboxylating)

Reaction: dehydroprephenate + H(+) = CO2 + 3-(cyclohexa-1,3-dien-1-yl)-2-oxopropanoate + H2O
Mass and charge balanced.

The same reaction in each source database:
- MetaCyc RXN-11722: H+ + dehydroprephenate => 3-(cyclohexa-1,3-dien-1-yl)-2-oxopropanoate + CO2 + H2O
- ModelSEED rxn22079 (dehydroprephenate dehydratase (decarboxylating); RXN-11722.c): H+ + Prephenic acid = H2O + CO2 + 3-(cyclohexa-1,3-dien-1-yl)-2-oxopropanoate
